Enzyme: ABL2 (ABL proto-oncogene 2, non-receptor tyrosine kinase)
Species: Homo sapiens
Database: iPTMnet

Substrates (phosphorylation sites) (12):
- CTTN (cortactin): Y421 (neXtProt); Y470 (neXtProt); Y486 (neXtProt); PMID 17306540
- GPX1 (glutathione peroxidase 1): Y98 (HPRD); Y98 (neXtProt); Y98 (SIGNOR); PMID 12893824
- ABL2 (ABL proto-oncogene 2, non-receptor tyrosine kinase): Y261 (neXtProt); Y272 (neXtProt); Y439 (neXtProt); Y568 (neXtProt); Y683 (neXtProt); Y261 (SIGNOR); Y261 (UniProt); Y272 (UniProt); Y439 (UniProt); Y568 (UniProt); Y683 (UniProt); PMID 15735735, 12748290
- ARHGAP35 (Rho GTPase activating protein 35): Y1105 (neXtProt); Y1105 (UniProt); PMID 15084284, 18829532
- WASL (WASP like actin nucleation promoting factor): Y256 (neXtProt); PMID 20146487
- SIVA1 (SIVA1 apoptosis inducing factor): Y34 (neXtProt); Y34 (SIGNOR); Y34 (UniProt); PMID 11278261
- LGALS3 (galectin 3): Y118 (SIGNOR); Y79 (SIGNOR); PMID 20150913
- CAT (catalase): Y231 (HPRD); Y386 (HPRD); Y231 (SIGNOR); Y386 (SIGNOR); PMID 12777400, 12950161
- CRK (CRK proto-oncogene, adaptor protein): Y221 (HPRD); Y221 (neXtProt); PMID 11956190, 12198159, 17016520, 20068231, 8875975, 9480911, 9642287, 8194526
- PSMA7 (proteasome 20S subunit alpha 7): Y153 (neXtProt); Y153 (SIGNOR); Y153 (UniProt); PMID 16678104
- CEBPB (CCAAT enhancer binding protein beta): Y78 (SIGNOR); PMID 19563810
- RIN1 (Ras and Rab interactor 1): Y36 (neXtProt); Y36 (UniProt); PMID 15886098
